TOK1 (SGD:S000003629)
Organism: Saccharomyces cerevisiae S288C
Type: Gene Ontology causal activity model

Annotated activities:
- TOK1 acts in intracellular potassium ion homeostasis [direct assay: PMID 7651518]
- TOK1 has potassium channel activity [mutant phenotype: PMID 7651518]
- TOK1 has voltage-gated potassium channel activity [mutant phenotype: PMID 16133265]
Other statements:
- TOK1 (located in cell periphery) [high throughput direct assay: PMID 26928762]
- TOK1 (located in plasma membrane) [direct assay: PMID 7651518]